Pathway: galactose metabolism
Organism: Yersinia pestis (strain Pestoides F)

Class: Carbohydrate metabolism

Member: Galactokinase, gene galK (YPDSF_2560), UniProt A4TNR8, EC 2.7.1.6
  alpha-D-galactose + ATP = alpha-D-galactose 1-phosphate + ADP + H(+) [RHEA:13553]
  Location: Cytoplasm
  Evidence for the pathway: by sequence model
